LSM1-7-PAT1 complex, variant LSM1A-LSM3B-LSM6B-PAT1
Organism: Arabidopsis thaliana
Complex Portal accession: CPX-1345
Assembly: Heterooctamer

A cytoplasmic complex essential for P-body formation and deadenylation-dependent decapping of mRNA thereby regulating mRNA decay and subsequent degradation by the 5-to-3-prime pathway. Loss of LMS1 subunits leads to a range of severe developmental abnormalities.

Properties: Based on data from mammalian and yeast orthologues the LSM1-7 ring forms first and subsequently binds Pat1 and the relevant mRNA. Arabidopsis has 2 loci for LSM1, LSM3 & LSM6 each and 3 for PAT1 resulting in a large range of variants.

Gene Ontology: P-body (GO:0000932); mRNA binding (GO:0003729); deadenylation-dependent decapping of nuclear-transcribed mRNA (GO:0000290); Lsm1-7-Pat1 complex (GO:1990726)

Components:
LSM4 (Sm-like protein LSM4, UniProt F4K4E3), 1 copy
LSM6B (Sm-like protein LSM36B, UniProt O22823), 1 copy
PAT1 (Protein PAT1 homolog, UniProt Q0WPK4), 1 copy
LSM2 (Sm-like protein LSM2, UniProt Q1H595), 1 copy
LSM1A (Sm-like protein LSM1A, UniProt Q945P8), 1 copy
LSM3B (Sm-like protein LSM3B, UniProt Q9C6K5), 1 copy
LSM5 (Sm-like protein LSM5, UniProt Q9FKB0), 1 copy
LSM7 (Sm-like protein LSM7, UniProt Q9SI54), 1 copy

Evidence: biological system reconstruction evidence based on inference from background scientific knowledge used in manual assertion (ECO:0005547)
References: PMID 25603932, PMID 23221597, PMID 23620288